Metabolites involved in the metabolic pathway during UBR fermentation to FUBRS
Untargeted metabolomic analyses of fermented unpolished black rice with melanogenesis inhibition activity. Orrarat Sangkaew, et al. PeerJ. 2025;13(NA). PMC12145086, F9

The relative content of all the metabolite groups except the phenolic group was obtained from GC/MS analysis. The relative contents were log10-transformed average values and missing values were treated as zeros. The data were then visualized as a heatmap using GraphPad Prism version 9 (GraphPad Software Inc., San Diego, CA, USA). The colored squares (blue-to-red) represent the relative content of each metabolite (low to high, respectively). The brown, green, purple, blue, and pink characterized metabolites represent the class of sugar and sugar alcohol, phenolic acids, organic acids, amino acids, and fatty acids, respectively. The intermediates are shown in black. Yellow highlighted metabolites have been reported to inhibit melanogenesis
